Pathway figure: PTEN tumor suppressor gene and its role in lymphoma pathogenesis
Paper: The PTEN tumor suppressor gene and its role in lymphoma pathogenesis. Xiaoxiao Wang, et al. Aging (Albany NY). 2015 Dec;7(12):1032-1049. PMC4712330, F4
Candidate Homo sapiens genes, from OCR of the figure and alias matching: SYK, PTEN, PDK1, CARD11, BCL10, MTOR, CD19
Candidate Mus musculus genes, from OCR of the figure and alias matching: Syk, Pten, Pdk1, Card11, Mtor, Cd19

Caption: PTEN deficiency is associated with increased sensitivity to PI3K, AKT, and mTOR inhibitors. In addition, because PI3K is involved in BCR signaling activation, BCR pathway inhibitors may also be effective in PTEN-deficient lymphoid malignancies. SRC family kinase inhibitors include dasatinib (which can also inhibit BTK), saracatinib, bosutinib, SU6656, CGP76030, and KX-01. BTK inhibitors include ibrutinib and AVL-292. Sotrastaurin is a PKCβ inhibitor; A20, a MALT1 paracaspase inhibitor; and MLN120B, an IKKβ inhibitor. SYK inhibitors include fostamatinib and PRT062607. Idelalisib is a PI3Kδ-specific inhibitor. MK-2206 is an AKT inhibitor. mTOR inhibitors include everolimus and temsirolimus.
